Kinetic measurements of one enzymatic reaction
Escherichia coli: beta-galactosidase (EC 3.2.1.23).
  forward direction; rate law Michaelis-Menten; pH 7.5, 25 °C; kcat 5.2 s^-1, kcat/Km(3-Chloropyridyl-beta-D-galactopyranoside) 6700 M^-1 s^-1, Km(3-Chloropyridyl-beta-D-galactopyranoside) 0.00085 ± 8e-05 M
Escherichia coli: beta-galactosidase (EC 3.2.1.23), ebgA (P06864), ebgC (P0AC73), ebgA (P06864). Source: The catalytic consequences of experimental evolution. Transition-state structure during catalysis by the evolved beta-galactosidases of Escherichia coli (ebg enzymes) changed by a single mutational event (PMID 2505746).
  forward direction
  values for mutant epg_b, pH 7.5, 25.0 °C: Km(3-Chloropyridyl-beta-D-galactopyranoside) 0.00038 M, kcat(3-Chloropyridyl-beta-D-galactopyranoside) 5.3 s^-1
  values for mutant epg_a, pH 7.5, 25.0 °C: Km(3-Chloropyridyl-beta-D-galactopyranoside) 0.00036 M, kcat(3-Chloropyridyl-beta-D-galactopyranoside) 2.3 s^-1

Reaction: H2O + 3-Chloropyridyl-beta-D-galactopyranoside <-> beta-D-Galactose + 3-Chloropyridine (SABIO-RK)